methylmenaquinone 7 (cpd17027) in ModelSEED biochemistry

formula C47H66O2, charge 0, mass 662.0

Formed in:
- S-Adenosyl-L-methionine + Menaquinone 7 <=> S-Adenosyl-homocysteine + H+ + methylmenaquinone 7 (rxn13662)
- 2 Co3+ [inside] + methymenaquinol 7 [outside] <=> 2 H+ [inside] + 2 Co2+ [inside] + methylmenaquinone 7 [outside] (rxn13679)
- 2 H+ [inside] + chromate [inside] + 1.5 methymenaquinol 7 [outside] <=> H2O [inside] + Cr(OH)3 [inside] + 1.5 methylmenaquinone 7 [outside] (rxn13684)
- DMSO [inside] + methymenaquinol 7 [outside] <=> H2O [inside] + Methyl sulfide [inside] + methylmenaquinone 7 [outside] (rxn13693)
- 2 Fe+3 [inside] + methymenaquinol 7 [outside] <=> 2 H+ [inside] + 2 Fe+2 [inside] + methylmenaquinone 7 [outside] (rxn13703)
- Fumarate [inside] + methymenaquinol 7 [outside] <=> Succinate [inside] + methylmenaquinone 7 [outside] (rxn13707, EC 1.3.99.1)
- 2 H+ [inside] + methymenaquinol 7 [outside] + Manganese(IV) oxide [inside] <=> 2 H2O [inside] + Mn2+ [inside] + methylmenaquinone 7 [outside] (rxn13724)
- H+ [inside] + Nitrate [inside] + methymenaquinol 7 [outside] <=> H2O [inside] + Nitrite [inside] + methylmenaquinone 7 [outside] (rxn13733, EC 1.7.99.4)
- H+ [inside] + Nitrite [inside] + 3 methymenaquinol 7 [outside] <=> 2 H2O [inside] + NH3 [inside] + 3 methylmenaquinone 7 [outside] (rxn13734, EC 1.7.2.2)
- Sulfite [inside] + 3 methymenaquinol 7 [outside] <=> 3 H2O [inside] + H2S [inside] + 3 methylmenaquinone 7 [outside] (rxn13746)
- H2S2O3 [inside] + methymenaquinol 7 [outside] <=> H+ [inside] + Sulfite [inside] + H2S [inside] + methylmenaquinone 7 [outside] (rxn13750)
- Tetrathionate [inside] + methymenaquinol 7 [outside] <=> 2 H2S2O3 [inside] + methylmenaquinone 7 [outside] (rxn13752)
- methymenaquinol 7 [outside] + Uranyl [inside] <=> 2 H+ [inside] + methylmenaquinone 7 [outside] + Uranium dioxide [inside] (rxn13755)
Consumed in:
- S-Dihydroorotate + methylmenaquinone 7 <=> Orotate + methymenaquinol 7 (rxn13691, EC 1.3.99.11)
- Formate [inside] + 2 H+ [outside] + methylmenaquinone 7 [outside] <=> CO2 [inside] + H+ [inside] + methymenaquinol 7 [outside] (rxn13700, EC 1.2.2.1)
- Glycerol-3-phosphate + methylmenaquinone 7 <=> Glycerone-phosphate + methymenaquinol 7 (rxn13709, EC 1.1.99.5)
- H2 [inside] + methylmenaquinone 7 [outside] <=> methymenaquinol 7 [outside] (rxn13716)
- D-Lactate + methylmenaquinone 7 <=> Pyruvate + methymenaquinol 7 (rxn13718, EC 1.1.2.4)
- L-Lactate + methylmenaquinone 7 <=> Pyruvate + methymenaquinol 7 (rxn13720, EC 1.1.2.3)
- NADH + H+ + methylmenaquinone 7 <=> NAD + methymenaquinol 7 (rxn13728, EC 1.6.99.3)
- NADH [inside] + 5 H+ [inside] + methylmenaquinone 7 [inside] <=> NAD [inside] + 4 H+ [outside] + methymenaquinol 7 [inside] (rxn13729, EC 1.6.5.3)
- L-Aspartate + methylmenaquinone 7 <=> Iminoaspartate + methymenaquinol 7 (rxn13761)